Caption: Comparative metabolic reconstruction in H. marismortui and Halobacterium sp. NRC-1. An example of metabolic reconstruction using the Web intermediary software and KEGG: arginine metabolism and the urea cycle in H. marismortui compared with Halobacterium sp. NRC-1. Enzymes identified in Halobacterium sp. NRC-1 are shaded in green, and those identified in H. marismortui are shown with a red border and red font. The ADI pathway of arginine fermentation in Halobacterium sp. NRC-1 is indicated with solid blue arrows. Each enzyme identified in H. marismortui is hyperlinked to its corresponding entry in the SBEAMS annotation database. This view of KEGG metabolic pathways for the two halophiles is available on .
Paper: Genome sequence of Haloarcula marismortui: A halophilic archaeon from the Dead Sea. Nitin S. Baliga, et al. Genome Res. 2004 Nov;14(11):2221-2234. PMC525680, F3
Pathway figure: Comparative metabolic reconstruction in H
